Curated chemical-gene interactions, Comparative Toxicogenomics Database
Organism: Callithrix jacchus

Interactions in context:
- CYP1A2 protein results in increased metabolism of and results in increased activity of the compound (PMID 9364010)

Compound: 2-amino-3-methylimidazo(4,5-f)quinoline (MeSH C029216)
